Heme O biosynthesis in Escherichia coli (strain K12 / DH10B)

Class: Porphyrin-containing compound metabolism

Sub-pathway: heme O from protoheme
Step 1 of 1: Protoheme IX farnesyltransferase, gene cyoE (ECDH10B_0384), UniProt B1XFL6, EC 2.5.1.141
  heme b + (2E,6E)-farnesyl diphosphate + H2O = Fe(II)-heme o + diphosphate [RHEA:28070]
  Location: Cell inner membrane; Multi-pass membrane protein
  Function: Converts heme B (protoheme IX) to heme O by substitution of the vinyl group on carbon 2 of heme B porphyrin ring with a hydroxyethyl farnesyl side group.
  Evidence for the pathway: by sequence model
